MNXR165726: 3,9-dihydroxypterocarpan 6a-monooxygenase

Reaction: reduced [NADPH--hemoprotein reductase] + (6aR,11aR)-3,9-dihydroxypterocarpan + O2 = oxidized [NADPH--hemoprotein reductase] + (6aS,11aS)-3,6a,9-trihydroxypterocarpan + H2O
Not balanced or not checked.
Compounds:
- reduced [NADPH--hemoprotein reductase] (MNXM1090405; rheaG:11964)
- (6aR,11aR)-3,9-dihydroxypterocarpan (MNXM2751; chebi:15648), C15H12O4, charge 0, SMILES OC1=CC=C2C(=C1)O[C@H]1C3=CC=C(O)C=C3OC[C@@H]21
- O2 (MNXM735438; chebi:15379), O2, charge 0, SMILES O=O
- oxidized [NADPH--hemoprotein reductase] (MNXM1090406; rheaG:11965)
- (6aS,11aS)-3,6a,9-trihydroxypterocarpan (MNXM1299; chebi:15649), C15H12O5, charge 0, SMILES OC1=CC2=C(C=C1)[C@@H]1OC3=C(C=CC(O)=C3)[C@]1(O)CO2
- H2O (WATER; mnx:WATER), H2O, charge 0, SMILES [H]O[H]
EC numbers: 1.14.14.93 (3,9-dihydroxypterocarpan 6a-monooxygenase)

The same reaction in each source database:
- Rhea 15321: (6aR,11aR)-3,9-dihydroxypterocarpan + reduced [NADPH--hemoprotein reductase] + O2 = (6aS,11aS)-3,6a,9-trihydroxypterocarpan + oxidized [NADPH--hemoprotein reductase] + H2O + H(+)
